Tissue-specific effect of the Runx2 transcription factor and its associations with various signaling pathways and target genes
“A Friend Among Strangers” or the Ambiguous Roles of Runx2. Kseniia Azarkina, et al. Biomolecules. 2024 Nov;14(11). PMC11591759, F2

Tissue-specific effect of the Runx2 transcription factor and its associations with various signaling pathways and target genes. “Created in BioRender. Malashicheva, A. (2024) https://BioRender.com/t84w530”

Candidate Homo sapiens genes, from OCR of the figure and alias matching: IL2RB, RUNX2, DKK1, MBP, MPZ
